Transcription factor: HOXA11 (homeobox A11)
Species: Homo sapiens
Database: HTRIdb
Content: experimentally verified transcription factor binding to human genes, grouped by technique and paper

Chromatin Immunoprecipitation, PMID 17688409 (1):
HOXA10

Chromatin Immunoprecipitation, PMID 19727442 (1):
PRL
